# Meclofenamic acid (USAN/INN)
KEGG drug D02341

Properties:
* Formula: C14H11Cl2NO2
* Exact mass: 295.0167
* Mol weight: 296.14

Efficacy:
* Anti-inflammatory, COX inhibitor

Targets:
* PTGS1 (COX1)
* PTGS2 (COX2)

Pathways of the targets:
* Arachidonic acid metabolism (hsa00590)

Class:
* Anti-inflammatory
* DG01504  Nonsteroidal anti-inflammatory drug (NSAID)
* DG01911  Anti-inflammatory drug, fenamic acid derivatives

Classification:
* Anatomical Therapeutic Chemical (ATC) classification > M MUSCULO-SKELETAL SYSTEM > M01 ANTIINFLAMMATORY AND ANTIRHEUMATIC PRODUCTS > M01A ANTIINFLAMMATORY AND ANTIRHEUMATIC PRODUCTS, NON-STEROIDS > M01AG Fenamates > M01AG04 Meclofenamic acid
* Anatomical Therapeutic Chemical (ATC) classification > M MUSCULO-SKELETAL SYSTEM > M02 TOPICAL PRODUCTS FOR JOINT AND MUSCULAR PAIN > M02A TOPICAL PRODUCTS FOR JOINT AND MUSCULAR PAIN > M02AA Antiinflammatory preparations, non-steroids for topical use > M02AA18 Meclofenamic acid
* Drug groups > Anti-inflammatory > DG01504  Nonsteroidal anti-inflammatory drug (NSAID) > DG01911  Anti-inflammatory drug, fenamic acid derivatives > DG00758  Meclofenamic acid
* Target-based classification of drugs > Enzymes > Oxidoreductases (EC1) > Prostaglandin synthase > PTGS1 (COX1)
* Target-based classification of drugs > Enzymes > Oxidoreductases (EC1) > Prostaglandin synthase > PTGS2 (COX2)

Comment:
* Fenamic acid derivative
* Same as: C07117
* ATC code: M01AG04 M02AA18
* Chemical structure group: DG00758
* Product (DG00758): D00169<US>

Cross-references:
* CAS: 644-62-2
* PubChem: 7849400
* ChEBI: 6710
* PDB-CCD: JMS[PDBj]
* LigandBox: D02341
* J-GLOBAL: J7.065C
